Organism: Bacillus cereus ATCC 14579
Source: RegPrecise 3
Regulator type: Transcription factor
Regulation mode: repressor
Size: 3 genes in 1 operons
Method: comparative genomics reconstruction; positions are relative to the first gene's start codon

Regulated operons:
Operon lutA-lutB-lutC
  Site: TAAGTCATCTGATGACCAT at -59 (score 6.3)
  lutA (BC1303): Predicted L-lactate dehydrogenase, Fe-S oxidoreductase subunit
  lutB (BC1304): Predicted L-lactate dehydrogenase, Iron-sulfur cluster-binding subunit
  lutC (BC1305): Predicted L-lactate dehydrogenase, hypothetical protein subunit

Regulon: LutR regulon
Biological process: Lactate utilization
Effector: L-lactate
Regulator family: GntR/Others
Regulator locus tag: BC1302
Regulog: LutR - Bacillales
